Oxidative Phosphorylation in Salmonella pan-reactome
Subsystem of iYS1720, a genome-scale metabolic model of Salmonella pan-reactome. It holds 57 reactions and 88 genes.

1. ATP synthase (four protons for one ATP) (periplasm), EC 3.6.3.14
   ADP [cytosol] + 4 H+ [periplasm] + Phosphate [cytosol] ⇌ ATP [cytosol] + H2O [cytosol] + 3 H+ [cytosol]
   Genes: ((AtpF [STM3869] and AtpE [STM3870] and AtpB [STM3871]) and (AtpC [STM3864] and AtpD [STM3865] and AtpG [STM3866] and AtpA [STM3867] and AtpH [STM3868])) or ((AtpF [STM3869] and AtpE [STM3870] and AtpB [STM3871]) and (AtpC [STM3864] and AtpD [STM3865] and AtpG [STM3866] and AtpA [STM3867] and AtpH [STM3868]) and AtpI [STM3872])
   MetaNetX MNXR96136

2. Gamma-butyrobetainyl-CoA: carnitine CoA transferase, EC 2.8.3.21
   Gamma-butyrobetainyl-CoA + L-Carnitine ⇌ L-Carnitinyl-CoA + Gamma-butyrobetaine  (cytosol)
   Genes: CaiB [STM0072]
   Rhea 28420, 28418; KEGG R10644; MetaNetX MNXR96894

3. Carnitine-CoA racemase, EC 5.1.1
   L-Carnitinyl-CoA ⇌ D-carnitinyl-CoA  (cytosol)
   Genes: CaiD [STM0070]
   Rhea 30541, 30542; MetaNetX MNXR96896

4. Crotonobetainyl-CoA: carnitine CoA transferase, EC 2.8.3.21
   L-Carnitine + Crotonobetainyl-CoA ⇌ L-Carnitinyl-CoA + Crotonobetaine  (cytosol)
   Genes: CaiB [STM0072]
   Rhea 28527, 28529; KEGG R10643; MetaNetX MNXR96899

5. Carnityl-CoA dehydratse, EC 4.2.1.149
   L-Carnitinyl-CoA ⇌ Crotonobetainyl-CoA + H2O  (cytosol)
   Genes: CaiD [STM0070]
   Rhea 28339, 28341; KEGG R10675; MetaNetX MNXR96900

6. Crotonobetaine-CoA Ligase
   ATP + CoA + Crotonobetaine → ADP + Crotonobetainyl-CoA + Phosphate  (cytosol)
   Genes: CaiC [STM0071]
   Rhea 30081, 30079; MetaNetX MNXR96937

7. Carnitine-CoA Ligase
   ATP + CoA + L-Carnitine → ADP + L-Carnitinyl-CoA + Phosphate  (cytosol)
   Genes: CaiC [STM0071]
   MetaNetX MNXR96895

8. D-Carnitine-CoA Ligase
   ATP + CoA + D-Carnitine → ADP + D-carnitinyl-CoA + Phosphate  (cytosol)
   Genes: CaiC [STM0071]
   Rhea 30544, 30543; MetaNetX MNXR96901

9. Formate dehydrogenase (quinone-8) (periplasm)
   Formate [periplasm] + 2 H+ [cytosol] + Ubiquinone-8 [cytosol] → CO2 [periplasm] + H+ [periplasm] + Ubiquinol-8 [cytosol]
   Genes: (FdoI [STM4035] and FdoH [STM4036] and FdoG [STM4037]) or (FdnG [STM1570] and FdnH [STM1569] and FdnI [STM1568])
   Rhea 29077, 29075; MetaNetX MNXR99478

10. Glucose dehydrogenase (ubiquinone-8 as acceptor) (periplasm)
   D-Glucose [periplasm] + H2O [periplasm] + Ubiquinone-8 [cytosol] → D-Gluconate [periplasm] + H+ [periplasm] + Ubiquinol-8 [cytosol]
   Genes: YliI [STM0861] or Gcd [STM0169]
   MetaNetX MNXR100177

11. D-lactate dehydrogenase
   D-Lactate + Ubiquinone-8 → Pyruvate + Ubiquinol-8  (cytosol)
   Genes: Dld [STM2167]
   Rhea 29081, 29080; MetaNetX MNXR101039

12. Pyruvate oxidase
   H2O + Pyruvate + Ubiquinone-8 → Acetate + CO2 + Ubiquinol-8  (cytosol)
   Genes: PoxB [STM0935]
   Rhea 29168, 29170; MetaNetX MNXR103067

13. L-Lactate dehydrogenase (ubiquinone), EC 1.1.2.3
   L-Lactate + Ubiquinone-8 → Pyruvate + Ubiquinol-8  (cytosol)
   Genes: LldD [STM3694]
   MetaNetX MNXR101273

14. NADH dehydrogenase (ubiquinone-8 & 3 protons) (periplasm), EC 1.6.5.3
   4 H+ [cytosol] + NADH [cytosol] + Ubiquinone-8 [cytosol] → 3 H+ [periplasm] + NAD+ [cytosol] + Ubiquinol-8 [cytosol]
   Genes: None [STM2316_S] and NuoM [STM2317] and NuoL [STM2318] and NuoK [STM2319] and NuoJ [STM2320] and NuoI [STM2321] and NuoH [STM2322] and None [STM2323_S] and NuoF [STM2324] and NuoE [STM2325] and NuoC [STM2326] and NuoB [STM2327] and NuoA [STM2328]
   MetaNetX MNXR101864

15. NADH dehydrogenase (ubiquinone-8 )
   H+ + NADH + Ubiquinone-8 → NAD+ + Ubiquinol-8  (cytosol)
   Genes: Ndh [STM1211]
   Rhea 29109, 29107; MetaNetX MNXR101872

16. NADPH Quinone Reductase (Ubiquinone-8)
   H+ + NADPH + Ubiquinone-8 → NADP+ + Ubiquinol-8  (cytosol)
   Genes: MdaB [STM3179]
   Rhea 29114, 29112; MetaNetX MNXR101891

17. NAD transhydrogenase, EC 1.6.1.3, 1.6.1.2, 1.6.1.1
   NAD+ + NADPH → NADH + NADP+  (cytosol)
   Genes: UdhA [STM4126] or (PntB [STM1480] and PntA [STM1479])
   Rhea 11692, 11695; KEGG R00112; MetaNetX MNXR101898

18. Nitrate reductase (Ubiquinol-8) (periplasm)
   2 H+ [cytosol] + Nitrate [cytosol] + Ubiquinol-8 [cytosol] → H2O [cytosol] + 2 H+ [periplasm] + Nitrite [cytosol] + Ubiquinone-8 [cytosol]
   Genes: (NarV [STM1580] and NarW [STM1579] and NarY [STM1578] and NarZ [STM1577]) or (NarG [STM1764] and NarH [STM1763] and NarJ [STM1762] and NarI [STM1761])
   Rhea 29149, 29148; MetaNetX MNXR101986

19. Nitrite Reductase (NADH), EC 1.7.1.4, 1.7.1.15
   5 H+ + 3 NADH + Nitrite → 2 H2O + 3 NAD+ + Ammonium  (cytosol)
   Genes: NirB [STM3474] and NirD [STM3475]
   Rhea 24629, 24628; KEGG R00787; MetaNetX MNXR102062

20. Polyphosphate kinase
   ATP + Diphosphate ⇌ ADP + Inorganic triphosphate  (cytosol)
   Genes: Ppk [STM2501]

21. Polyphosphate kinase
   ATP + Phosphate → ADP + Diphosphate  (cytosol)
   Genes: Ppk [STM2501]

22. Quinol monooxygenase (Ubiquinol-8)
   2 O2 + Ubiquinol-8 → 2 H+ + 2 Superoxide anion + Ubiquinone-8  (cytosol)
   Genes: YgiN [STM3180]
   Rhea 29176, 29178; MetaNetX MNXR103392

23. Succinate dehydrogenase (irreversible)
   Ubiquinone-8 + Succinate → Fumarate + Ubiquinol-8  (cytosol)
   Genes: SdhC [STM0732] and SdhD [STM0733] and SdhA [STM0734] and SdhB [STM0735]
   Rhea 29190, 29189; MetaNetX MNXR99641

24. NAD(P) transhydrogenase (periplasm), EC 1.6.1.1
   2 H+ [periplasm] + NADH [cytosol] + NADP+ [cytosol] → 2 H+ [cytosol] + NAD+ [cytosol] + NADPH [cytosol]
   Genes: PntB [STM1480] and PntA [STM1479]
   MetaNetX MNXR104805

25. Thioredoxin reductase (NADPH), EC 1.8.1.9, 1.6.4.5
   H+ + NADPH + Oxidized thioredoxin → NADP+ + Reduced thioredoxin  (cytosol)
   Genes: (TrxA [STM3915] and (TrxB [STM0958] and TrxB [STM0958])) or TrxC [STM2649]
   KEGG R02016; MetaNetX MNXR104766

26. Cytochrome oxidase bd (ubiquinol-8: 2 protons) (periplasm)
   2 H+ [cytosol] + 0.5 O2 [cytosol] + Ubiquinol-8 [cytosol] → H2O [cytosol] + 2 H+ [periplasm] + Ubiquinone-8 [cytosol]
   Genes: (None [STM1792] and None [STM1793]) or (CydA [STM0740] and CydB [STM0741])
   MetaNetX MNXR97031

27. Tetrathionate Dehydrogenase ubiquinone 8  periplasm
   Ubiquinol-8 [cytosol] + Tetrathionate [periplasm] → 2 H+ [periplasm] + Ubiquinone-8 [cytosol] + 2 Thiosulfate [periplasm]
   Genes: TtrA [STM1383] and TtrB [STM1385] and TtrC [STM1384]
   MetaNetX MNXR104781

28. Thiosulfate Dehydrogenase menaquinone 8  periplasm
   2 H+ [periplasm] + Menaquinol 8 [cytosol] + Thiosulfate [periplasm] → Hydrogen sulfide [periplasm] + 2 H+ [cytosol] + Menaquinone 8 [cytosol] + Sulfite [periplasm]
   Genes: PhsA [STM2065] and PhsB [STM2064] and PhsC [STM2063]
   MetaNetX MNXR104960

29. Formate Dehydrogenase (menaquinone-8) (periplasm)
   Formate [periplasm] + 2 H+ [cytosol] + Menaquinone 8 [cytosol] → CO2 [periplasm] + H+ [periplasm] + Menaquinol 8 [cytosol]
   Genes: (FdnG [STM1570] and FdnH [STM1569] and FdnI [STM1568]) or (FdoI [STM4035] and FdoH [STM4036] and FdoG [STM4037])
   MetaNetX MNXR99480

30. Nitrate reductase (Menaquinol-8) (periplasm)
   2 H+ [cytosol] + Menaquinol 8 [cytosol] + Nitrate [cytosol] → H2O [cytosol] + 2 H+ [periplasm] + Menaquinone 8 [cytosol] + Nitrite [cytosol]
   Genes: (NarV [STM1580] and NarW [STM1579] and NarY [STM1578] and NarZ [STM1577]) or (NarG [STM1764] and NarH [STM1763] and NarJ [STM1762] and NarI [STM1761])
   Rhea 29141, 29142; MetaNetX MNXR101988

31. L-Lactate dehydrogenase (menaquinone), EC 1.1.2.3
   L-Lactate + Menaquinone 8 → Menaquinol 8 + Pyruvate  (cytosol)
   Genes: LldD [STM3694]
   MetaNetX MNXR101275

32. Quinol monooxygenase (menaquinol 8)
   Menaquinol 8 + 2 O2 → 2 H+ + Menaquinone 8 + 2 Superoxide anion  (cytosol)
   Genes: YgiN [STM3180]
   Rhea 29186, 29184; MetaNetX MNXR103393

33. NADH dehydrogenase (menaquinone-8 & 0 protons)
   H+ + Menaquinone 8 + NADH → Menaquinol 8 + NAD+  (cytosol)
   Genes: Ndh [STM1211]
   Rhea 29243, 29246; MetaNetX MNXR101863

34. Trimethylamine N-oxide reductase (menaquinol 8) (periplasm)
   H+ [periplasm] + Menaquinol 8 [cytosol] + Trimethylamine N-oxide [periplasm] → H2O [periplasm] + Menaquinone 8 [cytosol] + Trimethylamine [periplasm]
   Genes: TorC [STM3823] and TorA [STM3822]
   MetaNetX MNXR104879

35. NADH dehydrogenase (menaquinone-8 & 3 protons) (periplasm), EC 1.6.5.3
   4 H+ [cytosol] + Menaquinone 8 [cytosol] + NADH [cytosol] → 3 H+ [periplasm] + Menaquinol 8 [cytosol] + NAD+ [cytosol]
   Genes: None [STM2316_S] and NuoM [STM2317] and NuoL [STM2318] and NuoK [STM2319] and NuoJ [STM2320] and NuoI [STM2321] and NuoH [STM2322] and None [STM2323_S] and NuoF [STM2324] and NuoE [STM2325] and NuoC [STM2326] and NuoB [STM2327] and NuoA [STM2328]
   MetaNetX MNXR101865

36. Cytochrome oxidase bd (menaquinol-8: 2 protons) (periplasm)
   2 H+ [cytosol] + Menaquinol 8 [cytosol] + 0.5 O2 [cytosol] → H2O [cytosol] + 2 H+ [periplasm] + Menaquinone 8 [cytosol]
   Genes: None [STM1792] and None [STM1793]
   MetaNetX MNXR97032

37. NADPH Quinone Reductase (Menaquinone-8)
   H+ + Menaquinone 8 + NADPH → Menaquinol 8 + NADP+  (cytosol)
   Genes: MdaB [STM3179]
   Rhea 29116, 29115; MetaNetX MNXR101892

38. Tetrathionate Dehydrogenase menaquinone 8  periplasm
   Menaquinol 8 [cytosol] + Tetrathionate [periplasm] → 2 H+ [periplasm] + Menaquinone 8 [cytosol] + 2 Thiosulfate [periplasm]
   Genes: TtrA [STM1383] and TtrB [STM1385] and TtrC [STM1384]
   MetaNetX MNXR104779

39. Hydrogenase (menaquinone8: 2 protons) (periplasm)
   Hydrogen [cytosol] + 2 H+ [cytosol] + Menaquinone 8 [cytosol] → 2 H+ [periplasm] + Menaquinol 8 [cytosol]
   Genes: (None [STM1786] and None [STM1787] and None [STM1788]) or (HybC [STM3147] and HypO [STM3150]) or (None [STM1538] and None [STM1539])
   Rhea 29052, 29051; MetaNetX MNXR100754

40. Dimethyl sulfoxide reductase (Menaquinol 8) (periplasm)
   Dimethyl sulfoxide [periplasm] + Menaquinol 8 [cytosol] → Dimethyl sulfide [periplasm] + H2O [periplasm] + Menaquinone 8 [cytosol]
   Genes: (None [STM1499] and None [STM1498] and None [STM1497] and None [STM1496]) or (DmsA [STM0964] and DmsB [STM0965] and DmsC [STM0966]) or (None [STM4305_S] and None [STM4306] and None [STM4307]) or (None [STM2528] and None [STM2530] and None [STM2529])
   MetaNetX MNXR97530

41. Glycerol-3-phosphate dehydrogenase (menaquinone-8)
   Glycerol 3-phosphate + Menaquinone 8 → Dihydroxyacetone phosphate + Menaquinol 8  (cytosol)
   Genes: GlpA [STM2284] and GlpB [STM2285] and GlpC [STM2286]
   Rhea 29223, 29226; MetaNetX MNXR99881

42. Trithionate Reductase
   Menaquinol 8 [cytosol] + Trithionate [periplasm] → 4 H+ [cytosol] + Menaquinone 8 [cytosol] + Sulfite [periplasm] + Thiosulfate [periplasm]
   Genes: TtrA [STM1383] and TtrC [STM1384] and TtrB [STM1385]
   MetaNetX MNXR104973

43. Thiosulfate Dehydrogenase Demethylmenaquinol 8  periplasm
   2-Demethylmenaquinol 8 [cytosol] + 2 H+ [periplasm] + Thiosulfate [periplasm] → 2-Demethylmenaquinone 8 [cytosol] + Hydrogen sulfide [periplasm] + 2 H+ [cytosol] + Sulfite [periplasm]
   Genes: PhsA [STM2065] and PhsB [STM2064] and PhsC [STM2063]
   MetaNetX MNXR104961

44. Glycerol-3-phosphate dehydrogenase (demethylmenaquinone-8), EC 1.1.99.5
   2-Demethylmenaquinone 8 + Glycerol 3-phosphate → 2-Demethylmenaquinol 8 + Dihydroxyacetone phosphate  (cytosol)
   Genes: GlpA [STM2284] and GlpB [STM2285] and GlpC [STM2286]
   MetaNetX MNXR99882

45. Trimethylamine N-oxide reductase (demethylmenaquinol 8) (periplasm)
   2-Demethylmenaquinol 8 [cytosol] + H+ [periplasm] + Trimethylamine N-oxide [periplasm] → 2-Demethylmenaquinone 8 [cytosol] + H2O [periplasm] + Trimethylamine [periplasm]
   Genes: TorC [STM3823] and TorA [STM3822]
   MetaNetX MNXR104881

46. NADH dehydrogenase (demethylmenaquinone-8 & 3 protons) (periplasm), EC 1.6.5.3
   2-Demethylmenaquinone 8 [cytosol] + 4 H+ [cytosol] + NADH [cytosol] → 2-Demethylmenaquinol 8 [cytosol] + 3 H+ [periplasm] + NAD+ [cytosol]
   Genes: None [STM2316_S] and NuoM [STM2317] and NuoL [STM2318] and NuoK [STM2319] and NuoJ [STM2320] and NuoI [STM2321] and NuoH [STM2322] and None [STM2323_S] and NuoF [STM2324] and NuoE [STM2325] and NuoC [STM2326] and NuoB [STM2327] and NuoA [STM2328]
   MetaNetX MNXR101866

47. Tetrathionate Dehydrogenase Demethylmenaquinol 8 periplasm
   2-Demethylmenaquinol 8 [cytosol] + Tetrathionate [periplasm] → 2-Demethylmenaquinone 8 [cytosol] + 2 H+ [periplasm] + 2 Thiosulfate [periplasm]
   Genes: TtrA [STM1383] and TtrB [STM1385] and TtrC [STM1384]
   MetaNetX MNXR104780

48. NADH dehydrogenase (demethylmenaquinone-8 & 0 protons)
   2-Demethylmenaquinone 8 + H+ + NADH → 2-Demethylmenaquinol 8 + NAD+  (cytosol)
   Genes: Ndh [STM1211]
   Rhea 30509, 30510; MetaNetX MNXR101876

49. Dimethyl sulfoxide reductase (Demethylmenaquinol 8) (periplasm)
   2-Demethylmenaquinol 8 [cytosol] + Dimethyl sulfoxide [periplasm] → 2-Demethylmenaquinone 8 [cytosol] + Dimethyl sulfide [periplasm] + H2O [periplasm]
   Genes: (DmsA [STM0964] and DmsB [STM0965] and DmsC [STM0966]) or (None [STM4305_S] and None [STM4306] and None [STM4307]) or (None [STM2528] and None [STM2530] and None [STM2529])
   MetaNetX MNXR97532

50. NADPH Quinone Reductase (2-Demethylmenaquinone-8)
   2-Demethylmenaquinone 8 + H+ + NADPH → 2-Demethylmenaquinol 8 + NADP+  (cytosol)
   Genes: MdaB [STM3179]
   Rhea 30511, 30513; MetaNetX MNXR101893

51. Hydrogenase (Demethylmenaquinone-8: 2 protons) (periplasm), EC 1.18.99.1
   2-Demethylmenaquinone 8 [cytosol] + Hydrogen [cytosol] + 2 H+ [cytosol] → 2-Demethylmenaquinol 8 [cytosol] + 2 H+ [periplasm]
   Genes: (None [STM1786] and None [STM1787] and None [STM1788]) or (HybC [STM3147] and HypO [STM3150]) or (None [STM1538] and None [STM1539])
   MetaNetX MNXR100755

52. Thiosulfate Dehydrogenase ubiquinone 8  periplasm
   2 H+ [periplasm] + Ubiquinol-8 [cytosol] + Thiosulfate [periplasm] → Hydrogen sulfide [periplasm] + 2 H+ [cytosol] + Ubiquinone-8 [cytosol] + Sulfite [periplasm]
   Genes: PhsA [STM2065] and PhsB [STM2064] and PhsC [STM2063]
   MetaNetX MNXR104962

53. Hydrogenase (ubiquinone-8: 2 protons) (periplasm)
   Hydrogen [cytosol] + 2 H+ [cytosol] + Ubiquinone-8 [cytosol] → 2 H+ [periplasm] + Ubiquinol-8 [cytosol]
   Genes: (None [STM1786] and None [STM1787] and None [STM1788]) or (HybC [STM3147] and HypO [STM3150]) or (HycG [STM2847] and HycF [STM2848] and HycE [STM2849] and HycD [STM2850] and HycC [STM2851] and HycB [STM2852]) or (None [STM1538] and None [STM1539])
   Rhea 29062, 29061; MetaNetX MNXR100753

54. Trithionate Reductase
   Ubiquinol-8 [cytosol] + Trithionate [extracellular space] → 4 H+ [cytosol] + Ubiquinone-8 [cytosol] + Sulfite [extracellular space] + Thiosulfate [extracellular space]
   Genes: TtrA [STM1383] and TtrC [STM1384] and TtrB [STM1385]
   MetaNetX MNXR104974

55. Succinate dehyrdogenase
   FADH2 + Ubiquinone-8 → FAD + Ubiquinol-8  (cytosol)
   MetaNetX MNXR104630

56. Cytochrome oxidase bo3 (ubiquinol-8: 4 protons) (periplasm)
   4 H+ [cytosol] + 0.5 O2 [cytosol] + Ubiquinol-8 [cytosol] → H2O [cytosol] + 4 H+ [periplasm] + Ubiquinone-8 [cytosol]
   Genes: CyoD [STM0440] and CyoC [STM0441] and CyoB [STM0442] and CyoA [STM0443]
   MetaNetX MNXR97036

57. Glycerol-3-phosphate dehydrogenase (ubiquinone-8)
   Glycerol 3-phosphate + Ubiquinone-8 → Dihydroxyacetone phosphate + Ubiquinol-8  (cytosol)
   Genes: (GlpA [STM2284] and GlpB [STM2285] and GlpC [STM2286]) or GlpD [STM3526]
   Rhea 28753, 28752; MetaNetX MNXR99880